Peptidoglycan biosynthesis in Francisella philomiragia subsp. philomiragia (strain ATCC 25017 / CCUG 19701 / FSC 153 / O#319-036)

Class: Cell wall biogenesis

Member: D-alanine--D-alanine ligase, gene ddl (Fphi_0663), UniProt B0TVX5, EC 6.3.2.4
  2 D-alanine + ATP = D-alanyl-D-alanine + ADP + phosphate + H(+) [RHEA:11224]
  Cofactors: Mg(2+), Mn(2+)
  Location: Cytoplasm
  Evidence for the pathway: by sequence model
Member: Phospho-N-acetylmuramoyl-pentapeptide-transferase, gene mraY (Fphi_0296), UniProt B0TZ73, EC 2.7.8.13
  UDP-N-acetyl-alpha-D-muramoyl-L-alanyl-gamma-D-glutamyl-meso-2,6-diaminopimeloyl-D-alanyl-D-alanine + di-trans,octa-cis-undecaprenyl phosphate = di-trans,octa-cis-undecaprenyl diphospho-N-acetyl-alpha-D-muramoyl-L-alanyl-D-glutamyl-meso-2,6-diaminopimeloyl-D-alanyl-D-alanine + UMP [RHEA:28386]
  Cofactors: Mg(2+)
  Location: Cell inner membrane; Multi-pass membrane protein
  Function: Catalyzes the initial step of the lipid cycle reactions in the biosynthesis of the cell wall peptidoglycan: transfers peptidoglycan precursor phospho-MurNAc-pentapeptide from UDP-MurNAc-pentapeptide onto the lipid carrier undecaprenyl phosphate, yielding undecaprenyl-pyrophosphoryl-MurNAc-pentapeptide, known as lipid I.
  Evidence for the pathway: by sequence model
Member: UDP-N-acetylmuramate--L-alanine ligase, gene murC (Fphi_0754), UniProt B0TW67, EC 6.3.2.8
  UDP-N-acetyl-alpha-D-muramate + L-alanine + ATP = UDP-N-acetyl-alpha-D-muramoyl-L-alanine + ADP + phosphate + H(+) [RHEA:23372]
  Location: Cytoplasm
  Function: Cell wall formation.
  Evidence for the pathway: by sequence model
Member: UDP-N-acetylmuramoylalanine--D-glutamate ligase, gene murD (Fphi_0295), UniProt B0TZ72, EC 6.3.2.9
  UDP-N-acetyl-alpha-D-muramoyl-L-alanine + D-glutamate + ATP = UDP-N-acetyl-alpha-D-muramoyl-L-alanyl-D-glutamate + ADP + phosphate + H(+) [RHEA:16429]
  Location: Cytoplasm
  Evidence for the pathway: by sequence model
Member: UDP-N-acetylglucosamine--N-acetylmuramyl-(pentapeptide) pyrophosphoryl-undecaprenol N-acetylglucosamine transferase, gene murG (Fphi_0114), UniProt B0TY93, EC 2.4.1.227
  di-trans,octa-cis-undecaprenyl diphospho-N-acetyl-alpha-D-muramoyl-L-alanyl-D-glutamyl-meso-2,6-diaminopimeloyl-D-alanyl-D-alanine + UDP-N-acetyl-alpha-D-glucosamine = di-trans,octa-cis-undecaprenyl diphospho-[N-acetyl-alpha-D-glucosaminyl-(1->4)]-N-acetyl-alpha-D-muramoyl-L-alanyl-D-glutamyl-meso-2,6-diaminopimeloyl-D-alanyl-D-alanine + UDP + H(+) [RHEA:31227]
  Location: Cell inner membrane; Peripheral membrane protein; Cytoplasmic side
  Function: Cell wall formation. Catalyzes the transfer of a GlcNAc subunit on undecaprenyl-pyrophosphoryl-MurNAc-pentapeptide (lipid intermediate I) to form undecaprenyl-pyrophosphoryl-MurNAc-(pentapeptide)GlcNAc (lipid intermediate II).
  Evidence for the pathway: by sequence model
